A KEGG ortholog group

[Functional classification]
KEGG Orthology (KO) > Brite Hierarchies > Protein families: genetic information processing > Membrane trafficking
KEGG Orthology (KO) > Brite Hierarchies > Protein families: signaling and cellular processes > Domain-containing proteins not elsewhere classified
Membrane trafficking > Endosome - Golgi transport > Others > Others
Domain-containing proteins not elsewhere classified > Phox homology (PX) domain-containing proteins > Sorting nexins

Name of this ortholog: sorting nexin-8
KEGG ortholog K17922
Symbol: SNX8, MVP1

[Genes in model organisms]
Homo sapiens (human): SNX8
Mus musculus (house mouse): Snx8
Saccharomyces cerevisiae (budding yeast): MVP1
Rattus norvegicus (rat): Snx8
Danio rerio (zebrafish): snx8a, snx8b
Schizosaccharomyces pombe (fission yeast): mvp1

[Cross-references]
COG: COG5391

[References]
Dyve AB et al. Sorting nexin 8 regulates endosome-to-Golgi transport. Biochem Biophys Res Commun 390:109-14 (2009) doi:10.1016/j.bbrc.2009.09.076
